Pathway figure: miRNA-dependent resistance mechanisms to anti-hormonal therapies in estrogen receptor-positive breast cancer patients
Paper: miRNA-dependent resistance mechanisms to anti-hormonal therapies in estrogen receptor-positive breast cancer patients. Zainab Salam Al Hashami, et al. Mol Ther Oncol. 2025 Mar 20;33(1). PMC11969448, F1
Candidate Homo sapiens genes, from OCR of the figure and alias matching: EGFR, PTEN, GSK3B, APC, CTNNB1, MTOR, MIR342, CDK4, CDK6, CDK2, MIR575, CDK1, BCL2, TF, MIR135A1

Caption: miRNA-mediated anti-hormonal drug resistancemiRNAs are grouped based on their function under currently known resistance mechanisms, including ER signaling modulation, signaling pathway activation, cell-cycle modulation, and others (created with BioRender.com)
